EC 7.6.2.2: ABC-type xenobiotic transporter (BRENDA) (part 13 of 19)

Function (continued):
- physiological function (the presence of Pgp could be one of the reasons for insecticide resistance in this pest); Helicoverpa armigera [Aurade 2010]

Expression:
- high and specific P-glycoprotein transcript overexpression in PLHC-1/dox cells, about 160fold upregulation compared to PLHC-1/wt cells; Poeciliopsis lucida [Zaja 2011]
- down-regulated (P-gp down-regulation by cyclooxygenase-2 inhibitors (indomethacin heptyl ester and nimesulide) can confer the diminution of drugs resistance, and consequently ameliorate the response to medical therapy in inflammatory bowel disease); Homo sapiens [Zrieki 2010]
- down-regulated (resveratrol, 8-hydroxydaidzein. atorvastatin, epirubicin, ethanol, irinotecan, isopentanol, and topotecan downregulate enzyme mRNA expression); Homo sapiens, Rattus norvegicus [Tocchetti 2016]
- up-regulated (erucin, glyceollins, soybean extract, sulforaphane, 5'-fluorouracil, bortezomib, bosentan, carbamazepine, cimetidine, cisplatin A, efavirenz, mitotane, obatoclax, pregnenolone-16alpha-carbonitrile, quinidine, saquinavirm spironolactone, vincristine, rifampicin, and tripanocide benznidazole induce enzyme mRNA expression); Homo sapiens, Rattus norvegicus [Tocchetti 2016]
- up-regulated (the Mdr2 protein is not detected in livers from male and female rats at birth while mRNA is consistently expressed in livers at a high and steady level until 30 days of age); Rattus norvegicus [Zhang 2016]

Localisation:
- recombinant P-glycoprotein, expressed in Saccharomyces cerevisiae proteoliposome; Homo sapiens [Omote 2002]
- cell membrane (membrane topology of MRP1); Homo sapiens [Kern 2004]
- cell surface (of tumor cells); Cricetulus griseus [Eckford 2008]
- membrane; Mus musculus, Bacillus licheniformis, Homo sapiens, Rattus norvegicus, Bacillus subtilis, Lactococcus lactis, Helicoverpa armigera, Drosophila melanogaster, Canis lupus familiaris, Macaca fascicularis, Saccharomyces cerevisiae, Candida albicans, Caenorhabditis elegans, Trypanosoma cruzi [Cole 1998, Podlesek 1995, Frijters 1996, Keppler 1997, Bellamy 1996, Loe 1998, Szentpetery 2004, Orelle 2003, Lubelski 2004, Bodo 2003, Aurade 2006, Heikkinen 2008, Letourneau 2008, Orelle 2008, Crowley 2009, Szeri 2009, Fong 2008, Hopper-Borge 2009, Dong 2009, Wesolowska 2009, Grant 2008, Arias 2009, Lagas 2009, Cui 2009, Rau 2008]
- membrane; further papers [Yasunaga 2008, Nabekura 2008b, Jimenez-Alonso 2008, Yang 2008, Conseil 2009, van de Wetering 2009, Kodan 2009, Russel 2008, Ali 2009, Golin 2015, Wise 2012, Prasad 2015, Cole 2014, Jin 2012, Campos 2013, Meyer 2013, Horsey 2016]
- membrane (MRP1 possesses three transmembrane domains, TMD0, TMD1, and TMD2); Homo sapiens [Koehn 2008]
- membrane (MRP4 shows a dual membrane localisation in polarised cell types); Homo sapiens [Russel 2008]
- membrane (P-gp possesses a linker region of about 75 amino acids that connects two homologous halves, each of which contain a transmembrane domain followed by a nucleotide-binding domain); Homo sapiens [Sato 2009]
- membrane (a transmembrane enzyme with 12 transmembrane segments); Homo sapiens [Loo 2017]
- membrane (a transmembrane protein); Homo sapiens [Becker 2009]
- membrane (canalicular membrane); Rattus norvegicus [Misra 1999]
- membrane (contains an additional third NH2-proximal membrane-spanning domain, not found in previously characterized ABC transporters. This domain, whose NH2-terminus is extracytolsolic, is essential for MRP-mediated transport activity); Homo sapiens [Cole 1998]
- membrane (hepatocanalicular membrane); Mus musculus [Frijters 1996]
- membrane (recombinant YvcC is highly enriched in membrane vesicles and embedded in the membrane in a fully functional conformation); Bacillus subtilis [Steinfels 2002]
- membrane (the homodimeric protein consists of 12 transmembrane helices, and integral membrane protein); Staphylococcus aureus [Dawson 2006]
- membrane (transmembrane protein); Homo sapiens, Candida albicans [Mao 2000, Hipfner 1999, Puri 2009]
- membrane the enzyme is a transmembrane protein; Homo sapiens [Wijnholds 2000]
- plasma membrane; Homo sapiens, Cricetulus griseus, Candida albicans, Saccharomyces cerevisiae, Cyberlindnera jadinii, Staphylococcus aureus, Bacillus subtilis, Mus musculus, Pseudomonas aeruginosa, Salmonella enterica, Escherichia coli, Plasmodium falciparum, Plasmodium berghei, Clonorchis sinensis, Rattus norvegicus [Sharom 1999, Shapiro 1997, Mao 2000, Al-Shawi 2003, Garrigues 2002, Shukla 2006, Grigoras 2008, Eckford 2008, Russel 2008, BRENDA reference 733389, Teixeira 2012, Chen 2016, Arana 2017, Dou 2016, Watanasrisin 2016, Shaheen 2017, Rijpma 2016, Enright 2018, Jackson 2018, Dai 2017a, Dai 2017b, Tocchetti 2016]
- plasma membrane (MDR1 encodes a 170 kDa integral plasma membrane protein); Homo sapiens [Wang 2001]
- plasma membrane (intimate association of both Pgp and its substrates with the membrane, dependence of the rate of tetramethylrosamine transport by Pgp on the bilayer phase state, the transport rate is relatively high in the rigid gel phase, reaches a maximum at the melting temperature of the bilayer, and then decreases in the fluid liquid crystalline phase); Cricetulus griseus [Lu 2001]
- plasma membrane (recombinant Pgp, expressed in Saccharomyces cerevisiae); Homo sapiens [Al-Shawi 2003]
- plasma membrane (transmembrane protein); Bacillus subtilis, Candida albicans [Steinfels 2004, Jha 2004]
- plasma membrane (transmembrane protein, location in the membrane); Cricetulus griseus [Qu 2002]

Source tissue:
- isozymes Mdr1a and Mdr1b show a developmental pattern of low expression at birth, followed by a gradual increase to mature levels at approximately 30 days of age in all tissues. In contrast, Mdr2 mRNA in liver is markedly up-regulated at birth, which returns to low levels by 5 days of age and then gradually increases to mature levels. The three Mdr transporters in mice are expressed in a tissue-specific and age-dependent pattern, there are gender differences in expression, and Mdr transporters are inducible by only a few microsomal enzyme inducers; Mus musculus [Cui 2009]
- A-2780 cell (multidrug resistant cancer cell line overexpressing P-gp); Homo sapiens [Riccioni 2010]
- adult; Clonorchis sinensis [Dai 2017a, Dai 2017b]
- amastigote; Trypanosoma cruzi [Campos 2013]
- BeWo cell; Homo sapiens [Revalde 2015]
- blood platelet (dense granules); Homo sapiens [Russel 2008]
- blood-brain barrier; Homo sapiens [Wu 2017]
- brain; Rattus norvegicus, Homo sapiens, Mus musculus [Booth-Genthe 2006, Molnar 2009, Cui 2009, Zhang 2016, Chen 2016]
- brain (MRP4 is mainly expressed in the luminal membrane of capillary endothelium, but also in the basolateral membrane of choroid plexus and in astrocytes); Homo sapiens [Russel 2008]
- brain capillary endothelial cell line; Homo sapiens [Molnar 2009, Chen 2016]
- breast cancer cell; Homo sapiens [Horsey 2016]
- Caco-2 cell; Homo sapiens [Bachmakov 2006, Zastre 2007, Collnot 2007, Iwanaga 2010, El-Readi 2010, Zrieki 2010, Collnot 2010, Luo 2010, Enright 2018, Tocchetti 2016]
- carcinoma cell; Cricetulus griseus, Homo sapiens [Eckford 2008, Jimenez-Alonso 2008, Ali 2009]
- CEM-ADR5000 cell; Homo sapiens [El-Readi 2010]
- CEM-VBL10 cell; Homo sapiens [Riccioni 2010]
- CEM-VBL100 cell; Homo sapiens [Riccioni 2010]
- CHO cell; Cricetulus griseus [Laberge 2014]
- cholangiocellular carcinoma cell (MRP3 is the predominant MRP isoform in cholangiocellular carcinomas (57%), whereas MRP2 is undetectable in cholangiocellular carcinomas); Homo sapiens [Rau 2008]
- CHRB-30 cell (multidrug-resistant Chinese hamster ovary cells); Cricetulus griseus [Siarheyeva 2010]
- CHRB30 cell; Cricetulus griseus [Shapiro 1997]
- CHRB30 cell (Chinese hamster ovary cell line); Cricetulus griseus [Lu 2001]
- CHRB30 cell (Chinese hamster ovary cells); Cricetulus griseus [Qu 2002]
- colon; Mus musculus [Cui 2009]
- colonic adenocarcinoma cell line; Homo sapiens [Wesolowska 2010]
- colonic epithelium; Homo sapiens [Molnar 2009]
- commercial preparation; Homo sapiens [Eng 2010]
- cornea (endothelium and epithelium, immunohistochemic localization); Homo sapiens, Oryctolagus cuniculus [Karla 2009]
- culture condition:CD4+ cell; Homo sapiens [Chen 2016]
- DC-3F/ADX cell (MDR cell line overexpressing pgp1 gene); Homo sapiens [Garrigues 2002]
- DC-3F/ADX cell (selected from spontaneously transformed Chinese hamster lung fibroblast DC-3F on the basis of resistance to actinomycin D); Cricetulus griseus [Bessadok 2011]
- duodenum; Mus musculus, Homo sapiens [Cui 2009, Horsey 2016]
- embryonic fibroblast (inside-out plasma membrane vesicles of MDR1-transfected mouse embryo fibroblasts (NIH-MDR1-G185)); Mus musculus [Li-Blatter 2009]
- embryonic stem cell (W9.5 ES cells); Mus musculus [Rappa 1997]
- endothelium; Homo sapiens, Oryctolagus cuniculus [Karla 2009]
- enterocyte; Homo sapiens, Rattus norvegicus [Chen 2016, Enright 2018, Tocchetti 2016]
- enterocyte (BCRP); Homo sapiens [Arana 2017]
- enterocyte (Mrp3 is located in the basolateral, Bcrp1 in the apical membranes of enterocytes); Mus musculus [van de Wetering 2009]
- enterocyte (localization at the apical membrane of the enterocyte); Rattus norvegicus [Arias 2009]
- epimastigote; Trypanosoma cruzi [Campos 2013]
- epithelial cell; Homo sapiens [Horsey 2016]
- epithelium; Homo sapiens, Oryctolagus cuniculus [Karla 2009]
- erythrocyte; Homo sapiens [Wesolowska 2009, Wesolowska 2010]
- gall bladder; Homo sapiens [Chen 2016]
- gall bladder cancer cell (MRP3 is the predominant MRP isoform in gallbladder carcinomas (93%), whereas MRP2 expression is detected in only 29% of gallbladder carcinomas); Homo sapiens [Rau 2008]
- gastrointestinal tract; Homo sapiens [Horsey 2016]
- H69 cell; Homo sapiens [Loe 1998, Loe 1997]
- H69AR cell; Homo sapiens [Mao 2000, Hipfner 1999]
- head and neck squamous carcinoma cell; Homo sapiens [Guan 2015]
- heart; Mus musculus [Cui 2009]
- HEK-293 cell; Homo sapiens [Mao 2000, Hipfner 1999, Loe 1997, Paul 1996b, Revalde 2015, Taylor 2017]
- HEK-293 cell 293 human embryonic kidney cells and Madin-darby canine kidney II cells transfected with a MRP5 cDNA construct; Homo sapiens [Wijnholds 2000]
- Hep-G2 cell; Homo sapiens [Wan 2006]
- Hepa-1c1c7 cell; Mus musculus [Mukai 2009]
- hepatocyte; Mus musculus, Homo sapiens, Rattus norvegicus [Frijters 1996, Keppler 1997, Molnar 2009, Chen 2016, Arana 2017]
- HL-60 cell; Homo sapiens [Wijnholds 2000, Mao 2000, Hipfner 1999, Loe 1997, Lee 2009]
- HL-60 cell (MRP-overexpressing HL60/ADR cells); Homo sapiens [Paul 1996b]
- HNSCC cell; Homo sapiens [Guan 2015]
- HT-29 cell; Homo sapiens [Zastre 2007, Enright 2018]
- ileum; Mus musculus [Cui 2009]
- insulinoma cell (primary cells); Homo sapiens [Koehn 2008]

References:
[Sharom 1999] Sharom, F.J.; Liu, R.; Romsicki, Y.; Lu, P. Insight into the structure and substrate interactions of the P-glycoprotein multidrug transporter from spectroscopic studies (1999), Biochim. Biophys. Acta, 1461, 327-345.
[Cole 1998] Cole, S.P.C.; Deeley, R.G. Multidrug resistance mediated by the ATP-binding cassette transporter protein MRP (1998), Bioessays, 20, 931-940.
[Podlesek 1995] Podlesek, Z.; Comino, A.; Herzog-Velikonja, B.; Zgur-Bertok, D.; Komel, R.; Grabnar, M. Bacillus licheniformis bacitracin-resistance ABC transporter: relationship to mammalian multidrug resistance (1995), Mol. Microbiol., 16, 969-976.
[Frijters 1996] Frijters, C.M.G.; Ottenhoff, R.; van Wijland, M.J.A.; van Nieuwkerk, C.; Groen, A.K.; Oude Elferink, R.P.J. Influence of bile salts on hepatic mdr2 P-glycoprotein expression (1996), Adv. Enzyme Regul., 36, 351-363.
[Keppler 1997] Keppler, D.; König, J.; Buchler, M. The canalicular multidrug resistance protein, cMRP/MRP2, a novel conjugate export pump expressed in the apical membrane of hepatocytes (1997), Adv. Enzyme Regul., 37, 321-333.
[Bellamy 1996] Bellamy, W.T. P-glycoproteins and multidrug resistance (1996), Annu. Rev. Pharmacol. Toxicol., 36, 161-183.
[Loe 1998] Loe, D.W.; Deeley, R.G.; Cole, S.P.C. Characterization of vincristine transport by the Mr 190000 multidrug resistance protein (MRP): evidence for cotransport with reduced glutathione (1998), Cancer Res., 58, 5130-5136.
[Shapiro 1997] Shapiro, A.B.; Ling, V. Positively cooperative sites for drug transport by P-glycoprotein with distinct specificities (1997), Eur. J. Biochem., 250, 130-137.
[Wijnholds 2000] Wijnholds, J.; Mol, C.A.A.M.; van Deemter, L.; de Haas, M.; Scheffer, G.L.; Baas, F.; Beijnen, J.H.; Scheper, R.J.; Hatse, S.; de Clercq, E.; Balzarini, J.; Borst, P. Multidrug-resistance protein 5 is a multispecific organic anion transporter able to transport nucleotide analogs (2000), Proc. Natl. Acad. Sci. USA, 97, 7476-7481.
[Misra 1999] Misra, S.; Ujhazy, P.; Varticovski, L.; Arias, I.M. Phosphoinositide 3-kinase lipid products regulate ATP-dependent transport by sister of P-glycoprotein and multidrug resistance associated protein 2 in bile canalicular membrane vesicles (1999), Proc. Natl. Acad. Sci. USA, 96, 5814-5819.
[Rappa 1997] Rappa, G.; Lorico, A.; Flavell, R.A.; Sartorelli, A.C. Evidence that the multidrug resistance protein (MRP) functions as a Co-transporter of glutathione and natural product toxins (1997), Cancer Res., 57, 5232-5237.
[Mao 2000] Mao, Q.; Deeley, R.G.; Vole, S.P.C. Functional reconstitution of substrate transport by purified multidrug resistance protein MRP1 (ABCC1) in phospholipid vesicles (2000), J. Biol. Chem., 275, 34166-34172.
[Hipfner 1999] Hipfner, D.R.; Mao, Q.; Qi, W.; Leslie, E.M.; Gao, M.; Deeley, R.G.; Cole, S.P.C. Monoclonal antibodies that inhibit the transport function of the 190-kDa multidrug resistance protein, MRP (1999), J. Biol. Chem., 274, 15420-15426.
[Loe 1997] Loe, D.W.; Stewart, R.K.; Massey, T.E.; Deeley, R.G.; Cole, S.P.C. ATP-dependent transport of aflatoxin B1 and its glutathione conjugate by the product of the multidrug resistance protein (MRP) gene (1997), Mol. Pharmacol., 51, 1034-1041.
[Paul 1996b] Paul, S.; Breuninger, L.M.; Kruh, G.D. ATP-dependent transport of lipophilic cytotoxic drugs by membrane vesicles prepared from MRP-overexpressing HL60/ADR cells (1996), Biochemistry, 35, 14003-14011.
[Szentpetery 2004] Szentpetery, Z.; Sarkadi, B.; Bakos, E.; Varadi, A. Functional studies on the MRP1 multidrug transporter: characterization of ABC-signature mutant variants (2004), Anticancer Res., 24, 449-456.
[Kern 2004] Kern, A.; Szentpetery, Z.; Liliom, K.; Bakos, E.; Sarkadi, B.; Varadi, A. Nucleotides and transported substrates modulate different steps of the ATPase catalytic cycle of MRP1 multidrug transporter (2004), Biochem. J., 380, 549-560.
[Qu 2002] Qu, Q.; Sharom, F.J. Proximity of bound Hoechst 33342 to the ATPase catalytic sites places the drug binding site of P-glycoprotein within the cytoplasmic membrane leaflet (2002), Biochemistry, 41, 4744-4752.
[Steinfels 2004] Steinfels, E.; Orelle, C.; Fantino, J.R.; Dalmas, O.; Rigaud, J.L.; Denizot, F.; Di Pietro, A.; Jault, J.M. Characterization of YvcC (BmrA), a multidrug ABC transporter constitutively expressed in Bacillus subtilis (2004), Biochemistry, 43, 7491-7502.
[Steinfels 2002] Steinfels, E.; Orelle, C.; Dalmas, O.; Penin, F.; Miroux, B.; Di Pietro, A.; Jault, J.M. Highly efficient over-production in E. coli of YvcC, a multidrug-like ATP-binding cassette transporter from Bacillus subtilis (2002), Biochim. Biophys. Acta, 1565, 1-5.
[Wang 2001] Wang, E.J.; Casciano, C.N.; Clement, R.P.; Johnson, W.W. Evaluation of the interaction of loratadine and desloratadine with P-glycoprotein (2001), Drug Metab. Dispos., 29, 1080-1083.
[Lu 2001] Lu, P.; Liu, R.; Sharom, F.J. Drug transport by reconstituted P-glycoprotein in proteoliposomes. Effect of substrates and modulators, and dependence on bilayer phase state (2001), Eur. J. Biochem., 268, 1687-1697.
[Jha 2004] Jha, S.; Dabas, N.; Karnani, N.; Saini, P.; Prasad, R. ABC multidrug transporter Cdr1p of Candida albicans has divergent nucleotide-binding domains which display functional asymmetry (2004), FEMS Yeast Res., 5, 63-72.
[Omote 2002] Omote, H.; Al-Shawi, M.K. A novel electron paramagnetic resonance approach to determine the mechanism of drug transport by P-glycoprotein (2002), J. Biol. Chem., 277, 45688-45694.
[Orelle 2003] Orelle, C.; Dalmas, O.; Gros, P.; Di Pietro, A.; Jault, J.M. The conserved glutamate residue adjacent to the Walker-B motif is the catalytic base for ATP hydrolysis in the ATP-binding cassette transporter BmrA (2003), J. Biol. Chem., 278, 47002-47008.
[Al-Shawi 2003] Al-Shawi, M.K.; Polar, M.K.; Omote, H.; Figler, R.A. Transition state analysis of the coupling of drug transport to ATP hydrolysis by P-glycoprotein (2003), J. Biol. Chem., 278, 52629-52640.
[Lubelski 2004] Lubelski, J.; Mazurkiewicz, P.; van Merkerk, R.; Konings, W.N.; Driessen, A.J.M. ydaG and ydbA of Lactococcus lactis encode a heterodimeric ATP-binding cassette-type multidrug transporter (2004), J. Biol. Chem., 279, 34449-34455.
[Garrigues 2002] Garrigues, A.; Escargueil, A.E.; Orlowski, S. The multidrug transporter, P-glycoprotein, actively mediates cholesterol redistribution in the cell membrane (2002), Proc. Natl. Acad. Sci. USA, 99, 10347-10352.
[Bodo 2003] Bodo, A.; Bakos, E.; Szeri, F.; Varadi, A.; Sarkadi, B. The role of multidrug transporters in drug availability, metabolism and toxicity (2003), Toxicol. Lett., 140-141, 133-143.
[Shukla 2006] Shukla, S.; Rai, V.; Banerjee, D.; Prasad, R. Characterization of Cdr1p, a major multidrug efflux protein of Candida albicans: purified protein is amenable to intrinsic fluorescence analysis (2006), Biochemistry, 45, 2425-2435.
[Bachmakov 2006] Bachmakov, I.; Werner, U.; Endress, B.; Auge, D.; Fromm, M.F. Characterization of beta-adrenoceptor antagonists as substrates and inhibitors of the drug transporter P-glycoprotein (2006), Fundam. Clin. Pharmacol., 20, 273-282.
[Booth-Genthe 2006] Booth-Genthe, C.L.; Louie, S.W.; Carlini, E.J.; Li, B.; Leake, B.F.; Eisenhandler, R.; Hochman, J.H.; Mei, Q.; Kim, R.B.; Rushmore, T.H.; Yamazaki, M. Development and characterization of LLC-PK1 cells containing Sprague-Dawley rat Abcb1a (Mdr1a): comparison of rat P-glycoprotein transport to human and mouse (2006), J. Pharmacol. Toxicol. Methods, 54, 78-89.
[Aurade 2006] Aurade, R.; Jayalakshmi, S.K.; Sreeramulu, K. Stimulatory effect of insecticides on partially purified P-glycoprotein ATPase from the resistant pest Helicoverpa armigera (2006), Biochem. Cell Biol., 84, 1045-1050.
[Wan 2006] Wan, C.K.; Zhu, G.Y.; Shen, X.L.; Chattopadhyay, A.; Dey, S.; Fong, W.F. Gomisin A alters substrate interaction and reverses P-glycoprotein-mediated multidrug resistance in HepG2-DR cells (2006), Biochem. Pharmacol., 72, 824-837.
[Grigoras 2008] Grigoras, I.; Lazard, M.; Plateau, P.; Blanquet, S. Functional characterization of the Saccharomyces cerevisiae ABC-transporter Yor1p overexpressed in plasma membranes (2008), Biochim. Biophys. Acta, 1778, 68-78.
[Heikkinen 2008] Heikkinen, A.T.; Moenkkoenen, J. Protein concentration and pH affect the apparent P-glycoprotein-ATPase activation kinetics (2008), Int. J. Pharm., 346, 169-172.
[Zastre 2007] Zastre, J.; Jackson, J.K.; Wong, W.; Burt, H.M. Methoxypolyethylene glycol-block-polycaprolactone diblock copolymers reduce P-glycoprotein efflux in the absence of a membrane fluidization effect while stimulating P-glycoprotein ATPase activity (2007), J. Pharm. Sci., 96, 864-875.
[Collnot 2007] Collnot, E.M.; Baldes, C.; Wempe, M.F.; Kappl, R.; Huettermann, J.; Hyatt, J.A.; Edgar, K.J.; Schaefer, U.F.; Lehr, C.M. Mechanism of inhibition of P-glycoprotein mediated efflux by vitamin E TPGS: influence on ATPase activity and membrane fluidity (2007), Mol. Pharmacol., 4(3), 465-474.
[Molnar 2009] Molnar, J.; Kars, M.D.; Guenduez, U.; Engi, H.; Schumacher, U.; Van Damme, E.J.; Peumans, W.J.; Makovitzky, J.; Gyemant, N.; Molnar, P. Interaction of tomato lectin with ABC transporter in cancer cells: Glycosylation confers functional conformation of P-gp (2009), Acta Histochem., 111, 329-333.
[Letourneau 2008] Letourneau, I.J.; Nakajima, A.; Deeley, R.G.; Cole, S.P. Role of proline 1150 in functional interactions between the membrane spanning domains and nucleotide binding domains of the MRP1 (ABCC1) transporter (2008), Biochem. Pharmacol., 75, 1659-1669.
[Eckford 2008] Eckford, P.D.; Sharom, F.J. Interaction of the P-glycoprotein multidrug efflux pump with cholesterol: effects on ATPase activity, drug binding and transport (2008), Biochemistry, 47, 13686-13698.
[Orelle 2008] Orelle, C.; Gubellini, F.; Durand, A.; Marco, S.; Levy, D.; Gros, P.; Di Pietro, A.; Jault, J.M. Conformational change induced by ATP binding in the multidrug ATP-binding cassette transporter BmrA (2008), Biochemistry, 47, 2404-2412.
[Crowley 2009] Crowley, E.; OMara, M.L.; Reynolds, C.; Tieleman, D.P.; Storm, J.; Kerr, I.D.; Callaghan, R. Transmembrane helix 12 modulates progression of the ATP catalytic cycle in ABCB1 (2009), Biochemistry, 48, 6249-6254.
[Puri 2009] Puri, N.; Gaur, M.; Sharma, M.; Shukla, S.; Ambudkar, S.V.; Prasad, R. The amino acid residues of transmembrane helix 5 of multidrug resistance protein CaCdr1p of Candida albicans are involved in substrate specificity and drug transport (2009), Biochim. Biophys. Acta, 1788, 1752-1761.
[Szeri 2009] Szeri, F.; Ilias, A.; Pomozi, V.; Robinow, S.; Bakos, E.; Varadi, A. The high turnover Drosophila multidrug resistance-associated protein shares the biochemical features of its human orthologues (2009), Biochim. Biophys. Acta, 1788, 402-409.
[Fong 2008] Fong, W.F.; Shen, X.L.; Globisch, C.; Wiese, M.; Chen, G.Y.; Zhu, G.Y.; Yu, Z.L.; Tse, A.K.; Hu, Y.J. Methoxylation of 3,4-aromatic side chains improves P-glycoprotein inhibitory and multidrug resistance reversal activities of 7,8-pyranocoumarin against cancer cells (2008), Bioorg. Med. Chem., 16, 3694-3703.
[Becker 2009] Becker, J.P.; Depret, G.; Van Bambeke, F.; Tulkens, P.M.; Prevost, M. Molecular models of human P-glycoprotein in two different catalytic states (2009), BMC Struct. Biol., 9, 3.
[Hopper-Borge 2009] Hopper-Borge, E.; Xu, X.; Shen, T.; Shi, Z.; Chen, Z.S.; Kruh, G.D. Human multidrug resistance protein 7 (ABCC10) is a resistance factor for nucleoside analogues and epothilone B (2009), Cancer Res., 69, 178-184.
[Dong 2009] Dong, X.; Mattingly, C.A.; Tseng, M.T.; Cho, M.J.; Liu, Y.; Adams, V.R.; Mumper, R.J. Doxorubicin and paclitaxel-loaded lipid-based nanoparticles overcome multidrug resistance by inhibiting P-glycoprotein and depleting ATP (2009), Cancer Res., 69, 3918-3926.
[Wesolowska 2009] Wesolowska, O.; Hendrich, A.B.; Laniapietrzak, B.; Wisniewski, J.; Molnar, J.; Ocsovszki, I.; Michalak, K. Perturbation of the lipid phase of a membrane is not involved in the modulation of MRP1 transport activity by flavonoids (2009), Cell. Mol. Biol. Lett., 14, 199-221.
[Grant 2008] Grant, C.E.; Gao, M.; DeGorter, M.K.; Cole, S.P.; Deeley, R.G. Structural determinants of substrate specificity differences between human multidrug resistance protein (MRP) 1 (ABCC1) and MRP3 (ABCC3) (2008), Drug Metab. Dispos., 36, 2571-2581.
[Arias 2009] Arias, A.; Villanueva, S.S.; Ruiz, M.L.; Luquita, M.G.; Veggi, L.M.; Pellegrino, J.M.; Vore, M.; Catania, V.A.; Mottino, A.D. Regulation of expression and activity of rat intestinal multidrug resistance-associated protein 2 by cholestatic estrogens (2009), Drug Metab. Dispos., 37, 1277-1285.
[Lagas 2009] Lagas, J.S.; van der Kruijssen, C.M.; van de Wetering, K.; Beijnen, J.H.; Schinkel, A.H. Transport of diclofenac by breast cancer resistance protein (ABCG2) and stimulation of multidrug resistance protein 2 (ABCC2)-mediated drug transport by diclofenac and benzbromarone (2009), Drug Metab. Dispos., 37, 129-136.
[Cui 2009] Cui, Y.J.; Cheng, X.; Weaver, Y.M.; Klaassen, C.D. Tissue distribution, gender-divergent expression, ontogeny, and chemical induction of multidrug resistance transporter genes (Mdr1a, Mdr1b, Mdr2) in mice (2009), Drug Metab. Dispos., 37, 203-210.
[Rau 2008] Rau, S.; Autschbach, F.; Riedel, H.D.; Konig, J.; Kulaksiz, H.; Stiehl, A.; Riemann, J.F.; Rost, D. Expression of the multidrug resistance proteins MRP2 and MRP3 in human cholangiocellular carcinomas (2008), Eur. J. Clin. Invest., 38, 134-142.
[Yasunaga 2008] Yasunaga, M.; Takemura, M.; Fujita, K.; Yabuuchi, H.; Wada, M.; Eur. J. Pharm. Sci. 35, 326-334 (2008) Molecular cloning and functional characterization of cynomolgus monkey multidrug resistance-associated protein 2 (MRP2)
[Nabekura 2008b] Nabekura, T.; Yamaki, T.; Kitagawa, S. Effects of chemopreventive citrus phytochemicals on human P-glycoprotein and multidrug resistance protein 1 (2008), Eur. J. Pharmacol., 600, 45-49.
[Koehn 2008] Koehn, J.; Fountoulakis, M.; Krapfenbauer, K. Multiple drug resistance associated with function of ABC-transporters in diabetes mellitus: molecular mechanism and clinical relevance (2008), Infect. Disord. Drug Targets, 8, 109-118.
[Jimenez-Alonso 2008] Jimenez-Alonso, S.; Perez-Lomas, A.L.; Estevez-Braun, A.; Munoz Martinez, F.; Chavez Orellana, H.; Ravelo, A.G.; Gamarro, F.; Castanys, S.; Lopez, M. Bis-pyranobenzoquinones as a new family of reversal agents of the multidrug resistance phenotype mediated by P-glycoprotein in mammalian cells and the protozoan parasite Leishmania (2008), J. Med. Chem., 51, 7132-7143.
[Karla 2009] Karla, P.K.; Quinn, T.L.; Herndon, B.L.; Thomas, P.; Pal, D.; Mitra, A. Expression of multidrug resistance associated protein 5 (MRP5) on cornea and its role in drug efflux (2009), J. Ocul. Pharmacol. Ther., 25, 121-132.
[Yang 2008] Yang, Z.; Wu, D.; Bui, T.; Ho, R.J. A novel human multidrug resistance gene MDR1 variant G571A (G191R) modulates cancer drug resistance and efflux transport (2008), J. Pharmacol. Exp. Ther., 327, 474-481.
[Conseil 2009] Conseil, G.; Rothnie, A.J.; Deeley, R.G.; Cole, S.P. Multiple roles of charged amino acids in cytoplasmic loop 7 for expression and function of the multidrug and organic anion transporter MRP1 (ABCC1) (2009), Mol. Pharmacol., 75, 397-406.
[van de Wetering 2009] van de Wetering, K.; Burkon, A.; Feddema, W.; Bot, A.; de Jonge, H.; Somoza, V.; Borst, P. Intestinal breast cancer resistance protein (BCRP)/Bcrp1 and multidrug resistance protein 3 (MRP3)/Mrp3 are involved in the pharmacokinetics of resveratrol (2009), Mol. Pharmacol., 75, 876-885.
[Kodan 2009] Kodan, A.; Shibata, H.; Matsumoto, T.; Terakado, K.; Sakiyama, K.; Matsuo, M.; Ueda, K.; Kato, H. Improved expression and purification of human multidrug resistance protein MDR1 from baculovirus-infected insect cells (2009), Protein Expr. Purif., 66, 7-14.
[Russel 2008] Russel, F.G.; Koenderink, J.B.; Masereeuw, R. Multidrug resistance protein 4 (MRP4/ABCC4): a versatile efflux transporter for drugs and signalling molecules (2008), Trends Pharmacol. Sci., 29, 200-207.
[Ali 2009] Ali, M.M.; Agha, F.G.; El-Sammad, N.M.; Hassan, S.K. Modulation of anticancer drug-induced P-glycoprotein expression by naringin (2009), Z. Naturforsch. C, 64, 109-116.
[Lee 2009] Lee, E.; Enomoto, R.; Koshiba, C.; Hirano, H. Inhibition of P-glycoprotein by wogonin is involved with the potentiation of etoposide-induced apoptosis in cancer cells (2009), Ann. N. Y. Acad. Sci., 1171, 132-136.
[Li-Blatter 2009] Li-Blatter, X.; Nervi, P.; Seelig, A. Detergents as intrinsic P-glycoprotein substrates and inhibitors (2009), Biochim. Biophys. Acta, 1788, 2335-2344.
[Aurade 2010] Aurade, R.M.; Jayalakshmi, S.K.; Sreeramulu, K. P-glycoprotein ATPase from the resistant pest, Helicoverpa armigera: purification, characterization and effect of various insecticides on its transport function (2010), Biochim. Biophys. Acta, 1798, 1135-1143.
[Mukai 2009] Mukai, R.; Satsu, H.; Shimizu, M.; Ashida, H. Inhibition of P-glycoprotein enhances the suppressive effect of kaempferol on transformation of the aryl hydrocarbon receptor (2009), Biosci. Biotechnol. Biochem., 73, 1635-1639.
[Riccioni 2010] Riccioni, R.; Dupuis, M.L.; Bernabei, M.; Petrucci, E.; Pasquini, L.; Mariani, G.; Cianfriglia, M.; Testa, U. The cancer stem cell selective inhibitor salinomycin is a p-glycoprotein inhibitor (2010), Blood Cells Mol. Dis., 45, 86-92.
[Iwanaga 2010] Iwanaga, K.; Hayashi, M.; Hamahata, Y.; Miyazaki, M.; Shibano, M.; Taniguchi, M.; Baba, K.; Kakemi, M. Furanocoumarin derivatives in Kampo extract medicines inhibit cytochrome P450 3A4 and P-glycoprotein (2010), Drug Metab. Dispos., 38, 1286-1294.
[El-Readi 2010] El-Readi, M.Z.; Hamdan, D.; Farrag, N.; El-Shazly, A.; Wink, M. Inhibition of P-glycoprotein activity by limonin and other secondary metabolites from Citrus species in human colon and leukaemia cell lines (2010), Eur. J. Pharmacol., 626, 139-145.
[Zrieki 2010] Zrieki, A.; Farinotti, R.; Buyse, M. Cyclooxygenase-2 inhibitors prevent trinitrobenzene sulfonic acid-induced P-glycoprotein up-regulation in vitro and in vivo (2010), Eur. J. Pharmacol., 636, 189-197.
[Wesolowska 2010] Wesolowska, O.; Wisniewski, J.; Sroda, K.; Krawczenko, A.; Bielawska-Pohl, A.; Paprocka, M.; Dus, D.; Michalak, K. 8-Prenylnaringenin is an inhibitor of multidrug resistance-associated transporters, P-glycoprotein and MRP1 (2010), Eur. J. Pharmacol., 644, 32-40.
[Sato 2009] Sato, T.; Kodan, A.; Kimura, Y.; Ueda, K.; Nakatsu, T.; Kato, H. Functional role of the linker region in purified human P-glycoprotein (2009), FEBS J., 276, 3504-3516.
[Collnot 2010] Collnot, E.M.; Baldes, C.; Schaefer, U.F.; Edgar, K.J.; Wempe, M.F.; Lehr, C.M. Vitamin E TPGS P-glycoprotein inhibition mechanism: influence on conformational flexibility, intracellular ATP levels, and role of time and site of access (2010), Mol. Pharm., 7, 642-651.
[Zaja 2011] Zaja, R.; Loncar, J.; Popovic, M.; Smital, T. First characterization of fish P-glycoprotein (abcb1) substrate specificity using determinations of its ATPase activity and calcein-AM assay with PLHC-1/dox cell line (2011), Aquat. Toxicol., 103, 53-62.
[Eng 2010] Eng, K.T.; Berdis, A.J. A novel non-natural nucleoside that influences P-glycoprotein activity and mediates drug resistance (2010), Biochemistry, 49, 1640-1648.
[Siarheyeva 2010] Siarheyeva, A.; Liu, R.; Sharom, F.J. Characterization of an asymmetric occluded state of P-glycoprotein with two bound nucleotides: implications for catalysis (2010), J. Biol. Chem., 285, 7575-7586.
[Bessadok 2011] Bessadok, A.; Garcia, E.; Jacquet, H.; Martin, S.; Garrigues, A.; Loiseau, N.; Andre, F.; Orlowski, S.; Vivaudou, M. Recognition of sulfonylurea receptor (ABCC8/9) ligands by the multidrug resistance transporter P-glycoprotein (ABCB1): functional similarities based on common structural features between two multispecific ABC proteins (2011), J. Biol. Chem., 286, 3552-3569.
[Luo 2010] Luo, S.; Pal, D.; Shah, S.J.; Kwatra, D.; Paturi, K.D.; Mitra, A.K. Effect of HEPES buffer on the uptake and transport of P-glycoprotein substrates and large neutral amino acids (2010), Mol. Pharm., 7, 412-420.
[Laberge 2014] Laberge, R.M.; Ambadipudi, R.; Georges, E. P-glycoprotein mediates the collateral sensitivity of multidrug resistant cells to steroid hormones (2014), Biochem. Biophys. Res. Commun., 447, 574-579.
[Golin 2015] Golin, J.; Ambudkar, S.V. The multidrug transporter Pdr5 on the 25th anniversary of its discovery: an important model for the study of asymmetric ABC transporters (2015), Biochem. J., 467, 353-363.
[Wise 2012] Wise, J.G. Catalytic transitions in the human MDR1 P-glycoprotein drug binding sites (2012), Biochemistry, 51, 5125-5141.
[BRENDA reference 733389] BRENDA reference 733389 
[Prasad 2015] Prasad, R.; Banerjee, A.; Khandelwal, N.K.; Dhamgaye, S. The ABCs of Candida albicans multidrug transporter Cdr1 (2015), Eukaryot. Cell, 14, 1154-1164.
[Zhang 2016] Zhang, Q.; Yang, W.; Song, H.; Wu, H.; Lu, Y.; He, J.; Zhao, D.; Chen, X. Tissue distribution and ontogeny of multidrug resistance protein 2, a phosphatidylcholine translocator, in rats (2016), Eur. J. Drug Metab. Pharmacokinet., 41, 87-91.
[Cole 2014] Cole, S.P. Multidrug resistance protein 1 (MRP1, ABCC1), a multitasking ATP-binding cassette (ABC) transporter (2014), J. Biol. Chem., 289, 30880-30888.
[Teixeira 2012] Teixeira, M.C.; Godinho, C.P.; Cabrito, T.R.; Mira, N.P.; Sa-Correia, I. Increased expression of the yeast multidrug resistance ABC transporter Pdr18 leads to increased ethanol tolerance and ethanol production in high gravity alcoholic fermentation (2012), Microb. Cell Fact., 11, 98.
[Jin 2012] Jin, M.S.; Oldham, M.L.; Zhang, Q.; Chen, J. Crystal structure of the multidrug transporter P-glycoprotein from Caenorhabditis elegans (2012), Nature, 490, 566-569.
[Campos 2013] Campos, M.C.; Castro-Pinto, D.B.; Ribeiro, G.A.; Berredo-Pinho, M.M.; Gomes, L.H.; da Silva Bellieny, M.S.; Goulart, C.M.; Echevarria, A.; Leon, L.L. P-glycoprotein efflux pump plays an important role in Trypanosoma cruzi drug resistance (2013), Parasitol. Res., 112, 2341-2351.
[Meyer 2013] Meyer, M.R.; Orschiedt, T.; Maurer, H.H. Michaelis-Menten kinetic analysis of drugs of abuse to estimate their affinity to human P-glycoprotein (2013), Toxicol. Lett., 217, 137-142.
[Revalde 2015] Revalde, J.; Li, Y.; Hawkins, B.; Rosengren, R.; Paxton, J. Heterocyclic cyclohexanone monocarbonyl analogs of curcumin can inhibit the activity of ATP-binding cassette transporters in cancer multidrug resistance (2015), Biochem. Pharmacol., 93, 305-317 .
[Horsey 2016] Horsey, A.J.; Cox, M.H.; Sarwat, S.; Kerr, I.D. The multidrug transporter ABCG2 still more questions than answers (2016), Biochem. Soc. Trans., 44, 824-830 .
[Chen 2016] Chen, Z.; Shi, T.; Zhang, L.; Zhu, P.; Deng, M.; Huang, C.; Hu, T.; Jiang, L.; Li, J. Mammalian drug efflux transporters of the ATP binding cassette (ABC) family in multidrug resistance A review of the past decade (2016), Cancer Lett., 370, 153-164 .
[Arana 2017] Arana, M.R.; Altenberg, G. ATP-binding cassette exporters structure and mechanism with a focus on P-glycoprotein and MRP1 (2017), Curr. Med. Chem., 25, 1-17 .
[Dou 2016] Dou, W.; Zhu, J.; Wang, T.; Wang, W.; Li, H.; Chen, X.; Guan, W. Mutations of charged amino acids at the cytoplasmic end of transmembrane helix 2 affect transport activity of the budding yeast multidrug resistance protein Pdr5p (2016), FEMS Yeast Res., 16, pii: fow031 .
[Watanasrisin 2016] Watanasrisin, W.; Iwatani, S.; Oura, T.; Tomita, Y.; Ikushima, S.; Chindamporn, A.; Niimi, M.; Niimi, K.; Lamping, E.; Cannon, R.D.; Kajiwara, S. Identification and characterization of Candida utilis multidrug efflux transporter CuCdr1p (2016), FEMS Yeast Res., 16, pii: fow042 .
[Shaheen 2017] Shaheen, A.; Iqbal, M.; Mirza, O.; Rahman, M. Structural biology meets drug resistance an overview on multidrug resistance transporters (2017), J. Indian Inst. Sci., 97, 165-175 .
[Rijpma 2016] Rijpma, S.; van der Velden, M.; Annoura, T.; Matz, J.; Kenthirapalan, S.; Kooij, T.; Matuschewski, K.; van Gemert, G.; van de Vegte-Bolmer, M.; Siebelink-Stoter, R.; Graumans, W.; Ramesar, J.; Klop, O.; Russel, F.; Sauerwein, R.; Janse, C.; Franke-Fayard, Vital and dispensable roles of Plasmodium multidrug resistance transporters during blood- and mosquito-stage development (2016), Mol. Microbiol., 101, 78-91 .
[Wu 2017] Wu, C.P.; Hsiao, S.H.; Murakami, M.; Lu, Y.J.; Li, Y.Q.; Huang, Y.H.; Hung, T.H.; Ambudkar, S.V.; Wu, Y.S. alpha-Mangostin reverses multidrug resistance by attenuating the function of the multidrug resistance-linked ABCG2 transporter (2017), Mol. Pharm., 14, 2805-2814 .
[Enright 2018] Enright, E.F.; Govindarajan, K.; Darrer, R.; MacSharry, J.; Joyce, S.A.; Gahan, C.G.M. Gut microbiota-mediated bile acid transformations alter the cellular response to multidrug resistant transporter substrates in vitro focus on P-glycoprotein (2018), Mol. Pharm., 15, 5711-5727 .
[Jackson 2018] Jackson, S.M.; Manolaridis, I.; Kowal, J.; Zechner, M.; Taylor, N.M.I.; Bause, M.; Bauer, S.; Bartholomaeus, R.; Bernhardt, G.; Koenig, B.; Buschauer, A.; Stahlberg, H.; Altmann, K.H.; Locher, K.P. Structural basis of small-molecule inhibition of human multidrug transporter ABCG2 (2018), Nat. Struct. Mol. Biol., 25, 333-340 .
[Taylor 2017] Taylor, N.M.I.; Manolaridis, I.; Jackson, S.M.; Kowal, J.; Stahlberg, H.; Locher, K.P. Structure of the human multidrug transporter ABCG2 (2017), Nature, 546, 504-509 .
[Guan 2015] Guan, G.F.; Zhang, D.J.; Zheng, Y.; Wen, L.J.; Yu, D.J.; Lu, Y.Q.; Zhao, Y. Significance of ATP-binding cassette transporter proteins in multidrug resistance of head and neck squamous cell carcinoma (2015), Oncol. Lett., 10, 631-636 .
[Dai 2017a] Dai, F.; Yoo, W.G.; Lee, J.Y.; Lu, Y.; Pak, J.H.; Sohn, W.M.; Hong, S.J. Multidrug resistance-associated protein 4 is a bile transporter of Clonorchis sinensis simulated by in silico docking (2017), Parasit. Vectors, 10, 578 .
[Dai 2017b] Dai, F.; Yoo, W.G.; Lee, J.Y.; Lu, Y.; Pak, J.H.; Sohn, W.M.; Hong, S.J. Molecular and structural characteristics of multidrug resistance-associated protein 7 in Chinese liver fluke Clonorchis sinensis (2017), Parasitol. Res., 116, 953-962 .
[Tocchetti 2016] Tocchetti, G.N.; Rigalli, J.P.; Arana, M.R.; Villanueva, S.S.M.; Mottino, A.D. Modulation of expression and activity of intestinal multidrug resistance-associated protein 2 by xenobiotics (2016), Toxicol. Appl. Pharmacol., 303, 45-57 .
[Dawson 2006] Dawson, R.J.; Locher, K.P. Structure of a bacterial multidrug ABC transporter (2006), Nature, 443, 180-185 .
[Loo 2017] Loo, T.W.; Clarke, D.M. Thiol-reactive drug substrates of human P-glycoprotein label the same sites to activate ATPase activity in membranes or dodecyl maltoside detergent micelles (2017), Biochem. Biophys. Res. Commun., 488, 573-577 .